intracellular (part 2 of 4)
Organism: Homo sapiens
Source: ComPPI, locational category of intercellular communication

Members (14629):
- EIF2AK4, EIF2B1, EIF2B2, EIF2B3, EIF2B4, EIF2B5, EIF2D, EIF2S1, EIF2S2, EIF2S3, EIF2S3B, EIF3A, EIF3B, EIF3C, EIF3CL, EIF3D, EIF3E, EIF3F, EIF3G, EIF3H, EIF3I, EIF3J, EIF3K, EIF3L, EIF3M, EIF4A1, EIF4A2, EIF4A3, EIF4B, EIF4E, EIF4E1B, EIF4E2, EIF4E3, EIF4EBP1, EIF4EBP2, EIF4EBP3, EIF4ENIF1, EIF4G1, EIF4G2, EIF4G3, EIF4H, EIF5, EIF5A, EIF5A2, EIF5AL1, EIF5B, EIF6, EIPR1, ELAC1, ELAC2
- ELANE, ELAVL1, ELAVL2, ELAVL3, ELAVL4, ELF1, ELF2, ELF3, ELF4, ELF5, ELFN1, ELFN2, ELK1, ELK3, ELK4, ELL, ELL2, ELL3, ELMO1, ELMO2, ELMO3, ELMOD1, ELMOD2, ELMOD3, ELN, ELOA, ELOA2, ELOB, ELOC, ELOF1, ELOVL3, ELOVL5, ELP1, ELP2, ELP3, ELP4, ELP5, ELP6, EMC1, EMC2, EMC3, EMC6, EMC7, EMC8, EMC9, EMCN, EMD, EME1, EME2, EMG1
- EMILIN1, EML1, EML2, EML3, EML4, EML5, EML6, EMP1, EMP2, EMSY, EMX1, EMX2, EN1, EN2, ENAH, ENC1, ENDOD1, ENDOG, ENDOV, ENGASE, ENKD1, ENKUR, ENO1, ENO2, ENO3, ENOPH1, ENOSF1, ENOX1, ENOX2, ENPEP, ENPP1, ENPP2, ENPP3, ENSA, ENTPD3, ENTPD4, ENTPD5, ENTPD7, ENTR1, ENTREP1, ENTREP2, ENTREP3, ENY2, EOGT, EOLA1, EOMES, EP300, EP400, EP400P1, EPAS1
- EPB41, EPB41L1, EPB41L2, EPB41L3, EPB41L4A, EPB41L4B, EPB41L5, EPB42, EPC1, EPC2, EPDR1, EPG5, EPHA10, EPHA2, EPHA4, EPHA5, EPHA6, EPHB1, EPHB2, EPHB3, EPHB6, EPHX2, EPHX4, EPM2A, EPM2AIP1, EPN1, EPN2, EPN3, EPOP, EPOR, EPPIN, EPPK1, EPRS1, EPS15, EPS15L1, EPS8, EPS8L1, EPS8L2, EPS8L3, EPSTI1, EPX, ERAL1, ERAP1, ERAS, ERBB2, ERBB3, ERBB4, ERBIN, ERC1, ERC2
- ERCC1, ERCC2, ERCC3, ERCC4, ERCC5, ERCC6, ERCC6L, ERCC6L2, ERCC8, EREG, ERF, ERFE, ERG, ERG28, ERGIC1, ERGIC2, ERGIC3, ERH, ERI1, ERI2, ERI3, ERICH1, ERICH2, ERICH3, ERICH4, ERICH5, ERICH6, ERICH6B, ERLEC1, ERLIN1, ERLIN2, ERMAP, ERMARD, ERMN, ERMP1, ERN1, ERO1B, ERP29, ERP44, ERRFI1, ERV3-1, ERVK-10, ERVK-19, ERVW-1, ESAM, ESCO1, ESCO2, ESD, ESF1, ESPL1
- ESPN, ESPNL, ESR1, ESR2, ESRP1, ESRP2, ESRRA, ESRRB, ESRRG, ESS2, ESX1, ESYT1, ESYT2, ESYT3, ETAA1, ETF1, ETFA, ETFB, ETFBKMT, ETFDH, ETFRF1, ETHE1, ETNK1, ETNK2, ETNPPL, ETS1, ETS2, ETV1, ETV2, ETV3, ETV3L, ETV4, ETV5, ETV6, ETV7, EURL, EVA1A, EVA1B, EVC, EVC2, EVI2A, EVI5, EVI5L, EVL, EVPL, EVX1, EVX2, EWSR1, EXD1, EXD2
- EXD3, EXO1, EXO5, EXOC1, EXOC2, EXOC3, EXOC3-AS1, EXOC3L1, EXOC3L2, EXOC4, EXOC5, EXOC6, EXOC6B, EXOC7, EXOC8, EXOG, EXOSC1, EXOSC10, EXOSC2, EXOSC3, EXOSC4, EXOSC5, EXOSC6, EXOSC7, EXOSC8, EXOSC9, EXPH5, EXT1, EXT2, EXTL2, EYA1, EYA2, EYA3, EYA4, EZH1, EZH2, EZHIP, EZR, F11, F11R, F13A1, F2R, F2RL2, F3, F7, F8A3, FA2H, FAAH, FAAH2, FAAP100
- FAAP20, FAAP24, FABP1, FABP2, FABP3, FABP4, FABP5, FABP7, FADD, FADS1, FADS2, FADS3, FAF1, FAF2, FAH, FAHD1, FAHD2A, FAHD2B, FAIM, FAIM2, FAM107A, FAM107B, FAM110A, FAM110B, FAM110C, FAM111A, FAM111B, FAM114A1, FAM114A2, FAM117A, FAM117B, FAM118A, FAM118B, FAM120A, FAM120AOS, FAM120B, FAM120C, FAM124A, FAM124B, FAM131A, FAM131B, FAM131C, FAM133A, FAM133B, FAM135A, FAM135B, FAM136A, FAM13A, FAM13B, FAM13C
- FAM149A, FAM149B1, FAM151A, FAM151B, FAM153A, FAM156A, FAM161A, FAM161B, FAM162A, FAM163B, FAM167A, FAM168A, FAM168B, FAM169A, FAM170A, FAM171A1, FAM171B, FAM174A, FAM177A1, FAM178B, FAM180B, FAM184A, FAM184B, FAM185A, FAM186A, FAM186B, FAM187B, FAM193A, FAM193B, FAM199X, FAM200A, FAM200C, FAM204A, FAM20A, FAM20B, FAM20C, FAM210A, FAM210B, FAM216A, FAM217A, FAM217B, FAM218A, FAM219A, FAM219B, FAM220A, FAM221A, FAM221B, FAM222A, FAM222B, FAM228A
- FAM229B, FAM241A, FAM241B, FAM27E3, FAM32A, FAM3A, FAM3B, FAM43A, FAM47B, FAM50A, FAM50B, FAM53A, FAM53B, FAM53C, FAM72A, FAM72B, FAM72D, FAM76A, FAM76B, FAM78B, FAM81A, FAM81B, FAM83A, FAM83B, FAM83D, FAM83F, FAM83G, FAM83H, FAM86B2, FAM86C1P, FAM89A, FAM89B, FAM8A1, FAM90A1, FAM91A1, FAM98A, FAM98B, FAM9A, FAM9B, FAM9C, FAN1, FANCA, FANCB, FANCC, FANCD2, FANCE, FANCF, FANCG, FANCI, FANCL
- FANCM, FANK1, FAP, FAR1, FAR2, FARP1, FARP2, FARS2, FARSA, FARSB, FAS, FASLG, FASN, FASTK, FASTKD1, FASTKD2, FASTKD3, FASTKD5, FAT1, FAT3, FAT4, FATE1, FAU, FAXC, FBF1, FBH1, FBL, FBLIM1, FBLL1, FBN1, FBN2, FBP1, FBP2, FBRS, FBRSL1, FBXL12, FBXL13, FBXL14, FBXL15, FBXL16, FBXL17, FBXL18, FBXL19, FBXL2, FBXL20, FBXL22, FBXL3, FBXL4, FBXL5, FBXL6
- FBXL7, FBXL8, FBXO10, FBXO11, FBXO15, FBXO16, FBXO17, FBXO2, FBXO21, FBXO22, FBXO24, FBXO25, FBXO27, FBXO28, FBXO3, FBXO30, FBXO31, FBXO32, FBXO33, FBXO34, FBXO36, FBXO38, FBXO39, FBXO4, FBXO40, FBXO41, FBXO42, FBXO43, FBXO44, FBXO45, FBXO46, FBXO48, FBXO5, FBXO6, FBXO7, FBXO8, FBXO9, FBXW10, FBXW11, FBXW12, FBXW2, FBXW4, FBXW5, FBXW7, FBXW8, FBXW9, FCAMR, FCER1G, FCF1, FCGR2B
- FCGR3A, FCGR3B, FCHO1, FCHO2, FCHSD1, FCHSD2, FCMR, FCSK, FDFT1, FDPS, FDX1, FDX2, FDXACB1, FDXR, FECH, FEM1A, FEM1B, FEM1C, FEN1, FER, FERD3L, FERMT1, FERMT2, FERMT3, FERRY3, FES, FEZ1, FEZ2, FEZF1, FEZF2, FGA, FGB, FGD1, FGD2, FGD3, FGD4, FGD5, FGD6, FGF1, FGF10, FGF11, FGF12, FGF13, FGF14, FGF18, FGF2, FGF5, FGF7, FGFR1, FGFR1OP2
- FGFR2, FGFR3, FGFRL1, FGG, FGGY, FGR, FH, FHIP1A, FHIP1B, FHIP2A, FHIP2B, FHIT, FHL1, FHL2, FHL3, FHL5, FHOD1, FHOD3, FIBCD1, FIBP, FICD, FIG4, FIGLA, FIGN, FIGNL1, FILIP1, FIP1L1, FIRRM, FIS1, FITM1, FIZ1, FJX1, FKBP10, FKBP11, FKBP14, FKBP15, FKBP1A, FKBP1B, FKBP2, FKBP3, FKBP4, FKBP5, FKBP6, FKBP7, FKBP8, FKBP9, FKBP9P1, FKBPL, FKRP, FKTN
- FLACC1, FLAD1, FLCN, FLG, FLG2, FLI1, FLII, FLNA, FLNB, FLNC, FLOT1, FLOT2, FLRT1, FLRT2, FLRT3, FLT1, FLT4, FLVCR1, FLYWCH1, FLYWCH2, FMC1, FMN1, FMN2, FMNL1, FMNL2, FMNL3, FMO2, FMO5, FMR1, FN1, FN3K, FN3KRP, FNBP1, FNBP1L, FNBP4, FNDC11, FNDC4, FNDC5, FNDC8, FNIP1, FNIP2, FNTA, FNTB, FOLH1, FOLH1B, FOLR1, FOS, FOSB, FOSL1, FOSL2
- FOXA1, FOXA2, FOXA3, FOXB1, FOXC1, FOXC2, FOXD1, FOXD2, FOXD3, FOXD4, FOXD4L1, FOXD4L3, FOXD4L6, FOXE1, FOXF1, FOXF2, FOXG1, FOXH1, FOXI1, FOXI2, FOXJ1, FOXJ2, FOXJ3, FOXK1, FOXK2, FOXL1, FOXL2, FOXM1, FOXN1, FOXN2, FOXN3, FOXN4, FOXO1, FOXO3, FOXO4, FOXO6, FOXP1, FOXP2, FOXP3, FOXP4, FOXQ1, FOXR1, FOXR2, FOXRED1, FOXS1, FPGS, FPGT, FPR1, FPR2, FRA10AC1
- FRAS1, FRAT1, FRAT2, FREM1, FREM2, FRG1, FRK, FRMD1, FRMD3, FRMD4A, FRMD4B, FRMD5, FRMD6, FRMD7, FRMD8, FRMD8P1, FRMPD1, FRMPD2, FRMPD4, FRRS1L, FRS2, FRS3, FRY, FRYL, FSAF1, FSBP, FSCN1, FSCN2, FSCN3, FSD1, FSD1L, FSD2, FSHB, FSIP1, FSIP2, FSTL1, FSTL3, FSTL4, FSTL5, FTCD, FTH1, FTHL17, FTL, FTO, FTSJ1, FTSJ3, FUBP1, FUBP3, FUCA1, FUCA2
- FUNDC1, FUNDC2, FURIN, FUS, FUT10, FUT11, FUT2, FUT3, FUT4, FUT8, FUT9, FUZ, FXN, FXR1, FXR2, FXYD1, FXYD2, FXYD6, FYB1, FYB2, FYCO1, FYN, FYTTD1, FZD10, FZD2, FZD3, FZD4, FZD7, FZD9, FZR1, G0S2, G2E3, G3BP1, G3BP2, G6PD, GAA, GAB1, GAB2, GAB3, GABARAP, GABARAPL1, GABARAPL2, GABBR1, GABPA, GABPB1, GABPB2, GABRA5, GAD1, GAD2, GADD45A
- GADD45B, GADD45G, GADD45GIP1, GAGE1, GAGE12B, GAGE12F, GAGE12G, GAGE12I, GAGE13, GAGE2B, GAGE2E, GAGE4, GAGE8, GAK, GAL, GAL3ST1, GAL3ST4, GALC, GALE, GALK1, GALK2, GALM, GALNS, GALNT1, GALNT10, GALNT11, GALNT14, GALNT15, GALNT16, GALNT18, GALNT2, GALNT3, GALNT4, GALNT5, GALNT6, GALNT7, GALNT8, GALNT9, GALT, GAMT, GAN, GANAB, GANC, GAP43, GAPDH, GAPDHS, GAPVD1, GAR1, GAREM1, GAREM2
- GARIN1A, GARIN1B, GARIN2, GARIN3, GARIN5A, GARIN5B, GARIN6, GARNL3, GARRE1, GARS1, GART, GAS1, GAS2, GAS2L1, GAS2L2, GAS2L3, GAS6, GAS7, GAS8, GASK1A, GASK1B, GATA1, GATA2, GATA3, GATA4, GATA5, GATA6, GATAD1, GATAD2A, GATAD2B, GATB, GATC, GATD1, GATD3, GATM, GBA1, GBA2, GBA3, GBE1, GBF1, GBP1, GBP2, GBP3, GBP5, GBP6, GBP7, GC, GCA, GCAT, GCC1
- GCC2, GCDH, GCFC2, GCG, GCH1, GCHFR, GCK, GCKR, GCLC, GCLM, GCM1, GCM2, GCN1, GCNT1, GCNT3, GCSAM, GCSAML, GCSH, GDA, GDAP1, GDAP2, GDE1, GDF11, GDF15, GDF3, GDF6, GDI1, GDI2, GDNF, GDPD1, GDPD2, GDPD3, GDPD5, GDPGP1, GEM, GEMIN2, GEMIN4, GEMIN5, GEMIN6, GEMIN7, GEMIN8, GEN1, GET1, GET3, GET4, GFAP, GFER, GFI1, GFI1B, GFM1
- GFM2, GFOD1, GFOD2, GFPT1, GFPT2, GFRA1, GFRA3, GFUS, GGA1, GGA2, GGA3, GGACT, GGCT, GGCX, GGH, GGN, GGNBP2, GGPS1, GGT1, GGT5, GGT7, GGTLC1, GHDC, GHITM, GHR, GHRHR, GID4, GID8, GIGYF1, GIGYF2, GIMAP2, GIMAP4, GIMAP5, GIMAP6, GIMAP7, GIMAP8, GIN1, GINM1, GINS1, GINS2, GINS3, GINS4, GIPC1, GIPC2, GIPC3, GIPR, GIT1, GIT2, GJA1, GJB2
- GJB3, GJB4, GK, GK2, GK5, GKAP1, GLA, GLB1, GLB1L, GLB1L2, GLB1L3, GLCCI1, GLCE, GLDC, GLE1, GLG1, GLI1, GLI2, GLI3, GLI4, GLIPR2, GLIS1, GLIS2, GLIS3, GLMN, GLMP, GLO1, GLOD4, GLOD5, GLRA1, GLRX, GLRX2, GLRX3, GLRX5, GLS, GLS2, GLT1D1, GLT8D1, GLT8D2, GLTP, GLUD1, GLUD2, GLUL, GLYAT, GLYCTK, GLYR1, GM2A, GMCL1, GMCL2, GMDS
- GMEB1, GMEB2, GMFB, GMFG, GMIP, GMNC, GMNN, GMPPA, GMPPB, GMPR, GMPR2, GMPS, GNA11, GNA12, GNA13, GNA14, GNA15, GNAI1, GNAI2, GNAI3, GNAL, GNAO1, GNAQ, GNAS, GNAT1, GNAT2, GNAT3, GNAZ, GNB1, GNB1L, GNB2, GNB3, GNB4, GNB5, GNE, GNG10, GNG11, GNG12, GNG13, GNG2, GNG3, GNG4, GNG5, GNG7, GNG8, GNGT1, GNGT2, GNL1, GNL2, GNL3
- GNL3L, GNLY, GNMT, GNPAT, GNPDA1, GNPDA2, GNPNAT1, GNPTAB, GNPTG, GNS, GOLGA1, GOLGA2, GOLGA3, GOLGA4, GOLGA6A, GOLGA6L2, GOLGA6L9, GOLGA7, GOLGA7B, GOLGA8A, GOLGA8B, GOLGA8DP, GOLGA8F, GOLGA8G, GOLGA8R, GOLGB1, GOLIM4, GOLM2, GOLPH3, GOLPH3L, GOLT1A, GOLT1B, GON4L, GON7, GOPC, GORAB, GORASP1, GORASP2, GOSR1, GOSR2, GOT1, GOT1L1, GOT2, GP1BA, GP1BB, GP5, GP6, GP9, GPAA1, GPALPP1
- GPAM, GPANK1, GPAT3, GPAT4, GPATCH1, GPATCH11, GPATCH2, GPATCH2L, GPATCH4, GPATCH8, GPBP1, GPBP1L1, GPC1, GPC4, GPC5, GPC6, GPCPD1, GPD1, GPD1L, GPD2, GPHB5, GPHN, GPI, GPKOW, GPLD1, GPM6A, GPN1, GPN2, GPN3, GPR107, GPR108, GPR137, GPR137C, GPR142, GPR143, GPR155, GPR158, GPR161, GPR17, GPR180, GPR183, GPR37, GPR50, GPR63, GPR87, GPRASP1, GPRASP2, GPRASP3, GPRC5A, GPRC5B
- GPRC5C, GPRIN1, GPRIN2, GPRIN3, GPS1, GPS2, GPSM1, GPSM2, GPSM3, GPT, GPT2, GPX1, GPX2, GPX4, GPX7, GPX8, GRAMD1A, GRAMD1B, GRAMD1C, GRAMD2A, GRAMD2B, GRAMD4, GRAP, GRAP2, GRAPL, GRB10, GRB14, GRB2, GRB7, GREB1, GREB1L, GRHL1, GRHL2, GRHL3, GRHPR, GRIA1, GRIA4, GRIK3, GRIK5, GRIN1, GRIN2B, GRIN3A, GRIN3B, GRINA, GRIP1, GRIP2, GRIPAP1, GRK1, GRK2, GRK3
- GRK4, GRK5, GRK6, GRK7, GRM1, GRM4, GRM7, GRM8, GRN, GRPEL1, GRPEL2, GRSF1, GRTP1, GRWD1, GRXCR1, GSAP, GSC, GSC2, GSDMA, GSDMB, GSDMD, GSDME, GSE1, GSK3A, GSK3B, GSKIP, GSN, GSPT1, GSPT2, GSR, GSS, GSTA1, GSTA2, GSTA3, GSTA4, GSTA5, GSTCD, GSTK1, GSTM1, GSTM2, GSTM3, GSTM4, GSTM5, GSTO1, GSTO2, GSTP1, GSTT1, GSTT2, GSTT2B, GSTZ1
- GSX2, GTDC1, GTF2A1, GTF2A1L, GTF2A2, GTF2B, GTF2E1, GTF2E2, GTF2F1, GTF2F2, GTF2H1, GTF2H2, GTF2H2C, GTF2H3, GTF2H4, GTF2H5, GTF2I, GTF2IRD1, GTF2IRD2, GTF2IRD2B, GTF3A, GTF3C1, GTF3C2, GTF3C3, GTF3C4, GTF3C5, GTF3C6, GTPBP1, GTPBP10, GTPBP2, GTPBP3, GTPBP4, GTPBP6, GTPBP8, GTSE1, GTSF1, GTSF1L, GUCA1A, GUCA1B, GUCD1, GUCY1A1, GUCY1A2, GUCY1B1, GUCY2C, GUCY2D, GUCY2F, GUF1, GUK1, GULP1, GUSB
- GUSBP1, GXYLT1, GXYLT2, GYG1, GYG2, GYPC, GYS1, GYS2, GZF1, GZMA, GZMB, GZMH, GZMK, H1-0, H1-1, H1-10, H1-2, H1-3, H1-4, H1-5, H1-6, H1-7, H2AB1, H2AB3, H2AC1, H2AC12, H2AC14, H2AC15, H2AC18, H2AC20, H2AC21, H2AC25, H2AC4, H2AC6, H2AC7, H2AJ, H2AP, H2AX, H2AZ1, H2AZ2, H2BC1, H2BC11, H2BC12, H2BC12L, H2BC13, H2BC14, H2BC15, H2BC17, H2BC18, H2BC20P
- H2BC21, H2BC26, H2BC3, H2BC5, H2BC7, H2BC9, H2BW1, H2BW2, H3-3A, H3-4, H3-5, H3-7, H3C11, H3C15, H4C4, H4C7, HAAO, HABP4, HACD3, HACE1, HACL1, HADH, HADHA, HADHB, HAGH, HAGHL, HAL, HAND1, HAND2, HAO1, HAO2, HAP1, HAPLN1, HAPLN3, HAPSTR1, HARBI1, HARS1, HARS2, HAS1, HAS2, HAS3, HASPIN, HAT1, HAUS1, HAUS2, HAUS3, HAUS4, HAUS5, HAUS6, HAUS7
- HAUS8, HAVCR1, HAX1, HBA2, HBB, HBD, HBE1, HBG1, HBG2, HBM, HBP1, HBQ1, HBS1L, HBZ, HCCS, HCFC1, HCFC1R1, HCFC2, HCK, HCLS1, HCN4, HCRT, HDAC1, HDAC10, HDAC11, HDAC2, HDAC3, HDAC4, HDAC5, HDAC6, HDAC7, HDAC8, HDAC9, HDC, HDDC2, HDDC3, HDGF, HDGFL2, HDGFL3, HDHD2, HDHD3, HDHD5, HDLBP, HDX, HEATR1, HEATR3, HEATR4, HEATR5A, HEATR5B, HEATR6
- HEBP1, HEBP2, HECA, HECTD1, HECTD2, HECTD3, HECTD4, HECW1, HECW2, HEG1, HELB, HELLS, HELQ, HELZ, HELZ2, HEMGN, HEMK1, HEMK2, HENMT1, HEPACAM, HEPACAM2, HEPH, HERC1, HERC2, HERC2P3, HERC3, HERC4, HERC5, HERC6, HERPUD1, HERPUD2, HES1, HES4, HES5, HES6, HES7, HESX1, HEXA, HEXB, HEXD, HEXIM1, HEXIM2, HEY1, HEY2, HEYL, HFE, HFM1, HGD, HGF, HGH1
- HGS, HHATL, HHEX, HHIP, HHIPL2, HIBADH, HIBCH, HIC1, HIC2, HID1, HIF1A, HIF1AN, HIF3A, HIGD1A, HIGD2A, HIGD2B, HIKESHI, HILPDA, HINFP, HINT1, HINT2, HINT3, HIP1, HIP1R, HIPK1, HIPK2, HIPK3, HIPK4, HIRA, HIRIP3, HIVEP1, HIVEP2, HIVEP3, HJURP, HK1, HK2, HK3, HKDC1, HLA-B, HLA-DMA, HLA-DMB, HLA-DOA, HLA-DOB, HLA-DPA1, HLA-DPB1, HLA-DQA1, HLA-DQA2, HLA-DQB1, HLA-DRA, HLA-DRB1
- HLA-DRB3, HLA-DRB4, HLA-DRB5, HLA-E, HLCS, HLF, HLTF, HLX, HM13, HMBOX1, HMBS, HMCES, HMG20A, HMG20B, HMGA1, HMGA2, HMGB1, HMGB2, HMGB3, HMGB4, HMGCL, HMGCLL1, HMGCR, HMGCS1, HMGCS2, HMGN1, HMGN2, HMGN3, HMGN4, HMGN5, HMGXB3, HMGXB4, HMMR, HMOX1, HMOX2, HMX2, HMX3, HNF1A, HNF1B, HNF4A, HNF4G, HNMT, HNRNPA0, HNRNPA1, HNRNPA1L2, HNRNPA2B1, HNRNPA3, HNRNPAB, HNRNPC, HNRNPCL1
- HNRNPCL2, HNRNPCL3, HNRNPCL4, HNRNPD, HNRNPDL, HNRNPF, HNRNPH1, HNRNPH2, HNRNPH3, HNRNPK, HNRNPL, HNRNPLL, HNRNPM, HNRNPR, HNRNPU, HNRNPUL1, HNRNPUL2, HOGA1, HOMER1, HOMER2, HOMER3, HOMEZ, HOOK1, HOOK2, HOOK3, HOPX, HORMAD1, HORMAD2, HOXA1, HOXA10, HOXA11, HOXA13, HOXA2, HOXA3, HOXA5, HOXA7, HOXA9, HOXB1, HOXB13, HOXB2, HOXB3, HOXB4, HOXB5, HOXB6, HOXB7, HOXB8, HOXB9, HOXC10, HOXC11, HOXC13
- HOXC4, HOXC5, HOXC6, HOXC8, HOXC9, HOXD1, HOXD10, HOXD11, HOXD12, HOXD13, HOXD3, HOXD4, HOXD8, HOXD9, HP, HP1BP3, HPCA, HPCAL1, HPCAL4, HPD, HPDL, HPF1, HPGD, HPGDS, HPN, HPR, HPRT1, HPS1, HPS3, HPS4, HPS5, HPS6, HPSE, HPX, HR, HRAS, HRC, HRH1, HRK, HRNR, HROB, HS1BP3, HS2ST1, HS3ST1, HS3ST3A1, HS3ST3B1, HS6ST1, HS6ST2, HSBP1, HSBP1L1
- HSCB, HSD11B1, HSD11B1L, HSD11B2, HSD17B1, HSD17B10, HSD17B11, HSD17B13, HSD17B14, HSD17B2, HSD17B3, HSD17B4, HSD17B6, HSD17B7, HSD17B8, HSD3B1, HSD3B2, HSD3B7, HSDL1, HSDL2, HSF1, HSF2, HSF2BP, HSF4, HSF5, HSFX2, HSFY2, HSH2D, HSP90AA1, HSP90AA2P, HSP90AA4P, HSP90AA5P, HSP90AB1, HSP90AB2P, HSP90AB3P, HSP90AB4P, HSP90B1, HSP90B2P, HSPA12A, HSPA12B, HSPA13, HSPA14, HSPA1A, HSPA1B, HSPA1L, HSPA2, HSPA4, HSPA4L, HSPA5, HSPA6
- HSPA7, HSPA8, HSPA9, HSPB1, HSPB2, HSPB3, HSPB6, HSPB7, HSPB8, HSPB9, HSPBAP1, HSPBP1, HSPD1, HSPE1, HSPG2, HSPH1, HTATIP2, HTATSF1, HTD2, HTR2B, HTR3A, HTR4, HTR7, HTRA2, HTRA3, HTT, HUNK, HUS1, HUS1B, HUWE1, HYAL1, HYAL2, HYAL3, HYCC1, HYCC2, HYDIN, HYI, HYKK, HYLS1, HYOU1, HYPK, IAH1, IARS1, IARS2, IBA57, IBTK, ICA1, ICA1L, ICAM2, ICAM3
- ICE1, ICE2, ID1, ID2, ID3, ID4, IDE, IDH1, IDH2, IDH3A, IDH3B, IDH3G, IDI1, IDI2, IDO1, IDO2, IDS, IDUA, IER2, IER3, IER5, IFFO1, IFFO2, IFI16, IFI27, IFI27L2, IFI30, IFI35, IFI44, IFI6, IFIH1, IFIT1, IFIT1B, IFIT2, IFIT3, IFIT5, IFITM1, IFITM3, IFNA8, IFNAR1, IFNGR2, IFNLR1, IFRD1, IFRD2, IFT122, IFT140, IFT172, IFT20, IFT22, IFT25
- IFT27, IFT43, IFT46, IFT52, IFT56, IFT57, IFT70A, IFT70B, IFT74, IFT80, IFT81, IFT88, IFTAP, IGBP1, IGDCC4, IGF1R, IGF2, IGF2BP1, IGF2BP2, IGF2BP3, IGF2R, IGFALS, IGFBP3, IGFBP5, IGFL2, IGFN1, IGHM, IGHMBP2, IGIP, IGKC, IGSF1, IGSF10, IGSF3, IGSF5, IGSF8, IGSF9, IGSF9B, IHO1, IK, IKBIP, IKBKB, IKBKE, IKBKG, IKZF1, IKZF2, IKZF3, IKZF4, IKZF5, IL10RB, IL11
- IL12RB1, IL13, IL13RA1, IL15, IL15RA, IL16, IL17RA, IL17RB, IL17RD, IL17REL, IL18, IL18BP, IL18R1, IL19, IL1A, IL1RAP, IL1RL1, IL1RN, IL20RA, IL20RB, IL23A, IL23R, IL24, IL26, IL2RG, IL31RA, IL32, IL33, IL36A, IL36B, IL36G, IL37, IL4I1, IL6, IL7R, ILDR1, ILDR2, ILF2, ILF3, ILK, ILKAP, ILRUN, ILVBL, IMMP1L, IMMP2L, IMMT, IMP3, IMP4, IMPA1, IMPA2
- IMPACT, IMPDH1, IMPDH2, IMUP, INA, INAVA, INCA1, INCENP, INF2, ING1, ING2, ING3, ING4, ING5, INHA, INHBB, INHBE, INIP, INKA1, INKA2, INMT, INO80, INO80B, INO80C, INO80D, INO80E, INPP1, INPP4A, INPP4B, INPP5A, INPP5B, INPP5D, INPP5E, INPP5F, INPP5J, INPP5K, INPPL1, INSC, INSIG1, INSM1, INSM2, INSR, INSYN1, INSYN2A, INTS1, INTS10, INTS11, INTS12, INTS13, INTS14
- INTS15, INTS2, INTS3, INTS4, INTS5, INTS6, INTS6L, INTS7, INTS8, INTS9, INTU, INVS, IP6K1, IP6K2, IP6K3, IPCEF1, IPMK, IPO11, IPO13, IPO4, IPO5, IPO7, IPO8, IPO9, IPP, IPPK, IQCB1, IQCC, IQCE, IQCF1, IQCF2, IQCG, IQCH, IQCJ-SCHIP1, IQCK, IQCN, IQGAP1, IQGAP2, IQGAP3, IQSEC1, IQSEC2, IQUB, IRAG1, IRAG2, IRAK1, IRAK1BP1, IRAK2, IRAK3, IRAK4, IREB2
- IRF1, IRF2, IRF2BP1, IRF2BP2, IRF2BPL, IRF3, IRF4, IRF5, IRF6, IRF7, IRF8, IRF9, IRGC, IRGM, IRGQ, IRS1, IRS2, IRS4, IRX1, IRX2, IRX2-DT, IRX3, IRX4, IRX5, IRX6, ISCA1, ISCA2, ISCU, ISG15, ISG20, ISG20L2, ISL1, ISL2, ISLR2, ISM2, ISOC1, ISOC2, IST1, ISX, ISY1, ISYNA1, ITCH, ITFG1, ITFG2, ITGA2, ITGA2B, ITGA6, ITGA7, ITGA9, ITGAV
- ITGB1, ITGB1BP1, ITGB1BP2, ITGB2, ITGB3, ITGB3BP, ITGB5, ITGB6, ITGB7, ITGB8, ITIH1, ITIH4, ITIH5, ITK, ITM2A, ITM2B, ITM2C, ITPA, ITPK1, ITPKA, ITPKB, ITPKC, ITPR1, ITPR2, ITPR3, ITPRID2, ITPRIP, ITPRIPL2, ITSN1, ITSN2, IVD, IVL, IVNS1ABP, IWS1, IYD, IZUMO2, JADE1, JADE2, JADE3, JAG2, JAGN1, JAK1, JAK2, JAK3, JAKMIP1, JAKMIP2, JAM2, JAML, JARID2, JAZF1
- JCAD, JDP2, JHY, JKAMP, JMJD1C, JMJD4, JMJD6, JMJD7, JMJD8, JMY, JOSD1, JOSD2, JPH1, JPH2, JPH3, JPH4, JPT1, JPT2, JRK, JRKL, JSRP1, JTB, JUN, JUNB, JUND, JUP, KALRN, KANK1, KANK2, KANK4, KANSL1, KANSL1L, KANSL2, KANSL3, KARS1, KASH5, KAT14, KAT2A, KAT2B, KAT5, KAT6A, KAT6B, KAT7, KAT8, KATNA1, KATNAL1, KATNAL2, KATNB1, KATNBL1, KATNIP
- KAZN, KBTBD13, KBTBD2, KBTBD3, KBTBD4, KBTBD6, KBTBD7, KBTBD8, KCMF1, KCNA1, KCNA2, KCNAB1, KCNAB2, KCNAB3, KCNB1, KCNB2, KCNC1, KCNC2, KCNC4, KCND1, KCND2, KCNE1, KCNE3, KCNE4, KCNG1, KCNH1, KCNH2, KCNH5, KCNIP1, KCNIP2, KCNIP3, KCNIP4, KCNJ15, KCNJ5-AS1, KCNK1, KCNK13, KCNK16, KCNK5, KCNMB4, KCNN1, KCNN2, KCNN3, KCNN4, KCNQ1, KCNQ5, KCNRG, KCNS2, KCNS3, KCNT2, KCTD1
- KCTD10, KCTD11, KCTD12, KCTD13, KCTD14, KCTD15, KCTD16, KCTD17, KCTD18, KCTD19, KCTD2, KCTD20, KCTD21, KCTD3, KCTD4, KCTD5, KCTD6, KCTD7, KCTD8, KCTD9, KDELR1, KDF1, KDM1A, KDM1B, KDM2A, KDM2B, KDM3A, KDM3B, KDM4A, KDM4B, KDM4C, KDM4D, KDM5A, KDM5B, KDM5C, KDM5D, KDM6A, KDM6B, KDM8, KEAP1, KEL, KGD4, KHDC4, KHDRBS1, KHDRBS2, KHDRBS3, KHK, KHNYN, KHSRP, KIAA0040
- KIAA0232, KIAA0319, KIAA0319L, KIAA0408, KIAA0513, KIAA0586, KIAA0753, KIAA0825, KIAA0930, KIAA1143, KIAA1191, KIAA1217, KIAA1328, KIAA1549, KIAA1549L, KIAA1586, KIAA1671, KIAA1958, KIAA2013, KICS2, KIDINS220, KIF11, KIF12, KIF13A, KIF13B, KIF14, KIF15, KIF16B, KIF17, KIF18A, KIF18B, KIF1A, KIF1B, KIF1C, KIF20A, KIF20B, KIF21A, KIF21B, KIF22, KIF23, KIF24, KIF25, KIF25-AS1, KIF26A, KIF26B, KIF27, KIF2A, KIF2B, KIF2C, KIF3A
- KIF3B, KIF3C, KIF4A, KIF4B, KIF5A, KIF5B, KIF5C, KIF6, KIF7, KIF9, KIFAP3, KIFBP, KIFC1, KIFC2, KIFC3, KIN, KIR3DL2, KIR3DL3, KIR3DS1, KIRREL1, KIRREL2, KIRREL3-AS3, KISS1, KISS1R, KITLG, KIZ, KLB, KLC1, KLC2, KLC3, KLC4, KLF1, KLF10, KLF11, KLF12, KLF13, KLF15, KLF16, KLF2, KLF3, KLF4, KLF5, KLF6, KLF7, KLF8, KLF9, KLHDC1, KLHDC10, KLHDC2, KLHDC3
- KLHDC4, KLHDC7B, KLHDC8A, KLHDC8B, KLHDC9, KLHL1, KLHL10, KLHL11, KLHL12, KLHL13, KLHL14, KLHL15, KLHL17, KLHL18, KLHL2, KLHL20, KLHL21, KLHL22, KLHL23, KLHL24, KLHL25, KLHL26, KLHL28, KLHL29, KLHL3, KLHL31, KLHL32, KLHL33, KLHL34, KLHL35, KLHL36, KLHL38, KLHL4, KLHL40, KLHL41, KLHL42, KLHL5, KLHL6, KLHL7, KLHL8, KLHL9, KLK1, KLK13, KLK3, KLK6, KLK7, KLK8, KLRC1, KLRC2, KLRC3
- KLRC4, KLRG1, KMO, KMT2A, KMT2B, KMT2C, KMT2D, KMT2E, KMT5A, KMT5B, KMT5C, KNDC1, KNL1, KNOP1, KNSTRN, KNTC1, KPLCE, KPNA1, KPNA2, KPNA3, KPNA4, KPNA5, KPNA6, KPNA7, KPNB1, KPRP, KPTN, KRAS, KRBA1, KRBA2, KRBOX4, KRBOX5, KRCC1, KREMEN1, KRI1, KRIT1, KRR1, KRT1, KRT10, KRT12, KRT13, KRT14, KRT15, KRT16, KRT17, KRT18, KRT19, KRT2, KRT20, KRT222
- KRT23, KRT24, KRT25, KRT26, KRT27, KRT28, KRT3, KRT31, KRT32, KRT33A, KRT33B, KRT34, KRT35, KRT36, KRT37, KRT38, KRT39, KRT4, KRT40, KRT5, KRT6A, KRT6B, KRT6C, KRT7, KRT71, KRT72, KRT73, KRT74, KRT75, KRT76, KRT77, KRT78, KRT79, KRT8, KRT80, KRT81, KRT82, KRT83, KRT84, KRT85, KRT86, KRT9, KRTAP10-11, KRTAP11-1, KRTAP9-3, KRTCAP3, KSR1, KSR2, KTI12, KTN1
- KXD1, KY, KYAT1, KYAT3, KYNU, L1CAM, L1RE1, L1TD1, L2HGDH, L3HYPDH, L3MBTL1, L3MBTL2, L3MBTL3, L3MBTL4, LACC1, LACTB, LACTB2, LAD1, LAG3, LAGE3, LAMA4, LAMA5, LAMB1, LAMB2, LAMB3, LAMC1, LAMC2, LAMP1, LAMP2, LAMP3, LAMTOR1, LAMTOR2, LAMTOR3, LAMTOR4, LAMTOR5, LANCL1, LANCL2, LAP3, LAPTM4A, LAPTM4B, LAPTM5, LARGE1, LARGE2, LARP1, LARP1B, LARP4, LARP4B, LARP6, LARP7, LARS1
- LARS2, LAS1L, LAS2, LASP1, LAT, LATS1, LATS2, LAX1, LAYN, LBH, LBHD1, LBR, LBX1, LBX2, LCA5, LCA5L, LCAT, LCE1A, LCE1B, LCE1C, LCE1D, LCE1E, LCE1F, LCE2A, LCE2B, LCE2C, LCE2D, LCE3A, LCE3B, LCE3C, LCE3D, LCE3E, LCE4A, LCE5A, LCK, LCLAT1, LCMT1, LCMT2, LCOR, LCORL, LCP1, LCP2, LDAF1, LDB1, LDB2, LDB3, LDHA, LDHAL6A, LDHAL6B, LDHB
- LDHC, LDHD, LDLR, LDLRAD1, LDLRAD4, LDLRAP1, LDOC1, LEF1, LEG1, LELP1, LEMD1, LEMD2, LEMD3, LENG1, LENG8, LENG9, LEO1, LEPR, LEPROT, LETM1, LETM2, LETMD1, LEUTX, LFNG, LGALS1, LGALS12, LGALS13, LGALS2, LGALS3, LGALS4, LGALS7B, LGALS8, LGALS9, LGALS9B, LGALS9C, LGALSL, LGI1, LGMN, LGR4, LGR6, LGSN, LHB, LHFPL2, LHFPL3, LHFPL4, LHPP, LHX1, LHX2, LHX3, LHX4
- LHX6, LHX8, LHX9, LIAT1, LIF, LIFR, LIG1, LIG3, LIG4, LILRA1, LILRA3, LILRB1, LILRB2, LILRB5, LIMA1, LIMCH1, LIMD1, LIMD2, LIME1, LIMK1, LIMK2, LIMS1, LIMS2, LIMS3, LIN28A, LIN28B, LIN37, LIN52, LIN54, LIN7A, LIN7B, LIN7C, LIN9, LINC00313, LINC00482, LINC00526, LINC00574, LINC00612, LINC01554, LINC02693, LINC02875, LINC02908, LINC02913, LINC02915, LINC03040, LINC03122, LINS1, LIPA, LIPC, LIPE
- LIPF, LIPM, LIPT1, LITAF, LIX1, LIX1L, LLGL1, LLGL2, LLPH, LMAN1, LMAN2L, LMBR1, LMBRD2, LMCD1, LMF2, LMLN, LMNA, LMNB1, LMNB2, LMNTD1, LMNTD2, LMO1, LMO2, LMO3, LMO4, LMO7, LMOD1, LMOD3, LMTK2, LMTK3, LMX1A, LMX1B, LNP1, LNPEP, LNPK, LNX1, LNX2, LONP1, LONP2, LONRF1, LONRF2, LONRF3, LORICRIN, LOXHD1, LOXL2, LOXL3, LOXL4, LPA, LPAR1, LPAR4
- LPAR6, LPCAT1, LPCAT2, LPCAT4, LPGAT1, LPIN1, LPIN2, LPIN3, LPL, LPO, LPP, LPXN, LRAT, LRATD1, LRATD2, LRBA, LRCH1, LRCH2, LRCH3, LRCH4, LRFN2, LRG1, LRIF1, LRIG1, LRIG2, LRIG3, LRP1, LRP10, LRP11, LRP12, LRP1B, LRP2, LRP2BP, LRP4, LRP5, LRP5L, LRP6, LRPAP1, LRPPRC, LRR1, LRRC1, LRRC10, LRRC14, LRRC15, LRRC18, LRRC2, LRRC20, LRRC23, LRRC24, LRRC26
- LRRC27, LRRC28, LRRC3, LRRC31, LRRC32, LRRC34, LRRC36, LRRC37B, LRRC39, LRRC4, LRRC40, LRRC41, LRRC42, LRRC45, LRRC46, LRRC47, LRRC49, LRRC4B, LRRC4C, LRRC51, LRRC56, LRRC57, LRRC58, LRRC59, LRRC61, LRRC7, LRRC71, LRRC73, LRRC74A, LRRC8A, LRRC8B, LRRC8C, LRRC8D, LRRC8E, LRRCC1, LRRFIP1, LRRFIP2, LRRIQ1, LRRIQ3, LRRIQ4, LRRK1, LRRK2, LRRN3, LRRN4, LRRN4CL, LRRTM3, LRRTM4, LRSAM1, LRTM1, LRWD1
- LSAMP, LSG1, LSM1, LSM10, LSM11, LSM12, LSM14A, LSM14B, LSM2, LSM3, LSM4, LSM5, LSM6, LSM7, LSM8, LSMEM1, LSP1, LSR, LSS, LST1, LTA4H, LTB, LTB4R2, LTBP1, LTBP2, LTBP3, LTBP4, LTC4S, LTF, LTK, LTN1, LTO1, LTV1, LUC7L, LUC7L2, LUC7L3, LURAP1, LURAP1L, LUZP1, LUZP2, LUZP4, LVRN, LXN, LY6G5B, LY6G6C, LY6G6D, LY9, LY96, LYAR, LYL1
- LYN, LYPD3, LYPD5, LYPD6, LYPLA1, LYPLA2, LYPLAL1, LYRM1, LYRM2, LYRM4, LYRM7, LYSMD1, LYSMD2, LYSMD3, LYST, LYZ, LZIC, LZTFL1, LZTR1, LZTS1, LZTS2, LZTS3, M1AP, M6PR, MAB21L1, MAB21L2, MAB21L3, MAB21L4, MACC1, MACF1, MACIR, MACO1, MACROD1, MACROD2, MACROH2A1, MACROH2A2, MAD1L1, MAD2L1, MAD2L1BP, MAD2L2, MADD, MAEA, MAEL, MAF, MAF1, MAFA, MAFB, MAFF, MAFG, MAFIP
- MAFK, MAGEA1, MAGEA10, MAGEA11, MAGEA12, MAGEA2B, MAGEA3, MAGEA4, MAGEA6, MAGEA8, MAGEA9B, MAGEB1, MAGEB10, MAGEB18, MAGEB2, MAGEB3, MAGEB4, MAGEB6, MAGEC1, MAGEC2, MAGEC3, MAGED1, MAGED2, MAGED4, MAGEE1, MAGEE2, MAGEF1, MAGEH1, MAGEL2, MAGI1, MAGI2, MAGI3, MAGIX, MAGOH, MAGOHB, MAIP1, MAJIN, MAK, MAK16, MAL, MALL, MALSU1, MALT1, MAMDC2, MAML1, MAML2, MAML3, MAMSTR, MAN1A1, MAN1C1
- MAN2A2, MAN2B1, MAN2C1, MANBA, MANBAL, MANEA, MANEAL, MANSC1, MAOA, MAOB, MAP1A, MAP1B, MAP1LC3A, MAP1LC3B, MAP1LC3B2, MAP1LC3C, MAP1S, MAP2, MAP2K1, MAP2K2, MAP2K3, MAP2K4, MAP2K5, MAP2K6, MAP2K7, MAP3K1, MAP3K10, MAP3K11, MAP3K12, MAP3K13, MAP3K14, MAP3K15, MAP3K19, MAP3K2, MAP3K20, MAP3K21, MAP3K3, MAP3K4, MAP3K5, MAP3K6, MAP3K7, MAP3K7CL, MAP3K8, MAP3K9, MAP4, MAP4K1, MAP4K2, MAP4K3, MAP4K4, MAP4K5
- MAP6, MAP7, MAP7D1, MAP7D2, MAP7D3, MAP9, MAPDA, MAPK1, MAPK10, MAPK11, MAPK12, MAPK13, MAPK14, MAPK15, MAPK1IP1L, MAPK3, MAPK4, MAPK6, MAPK7, MAPK8, MAPK8IP1, MAPK8IP2, MAPK8IP3, MAPK9, MAPKAP1, MAPKAPK2, MAPKAPK3, MAPKAPK5, MAPKBP1, MAPRE1, MAPRE2, MAPRE3, MAPT, MARCHF1, MARCHF10, MARCHF2, MARCHF3, MARCHF5, MARCHF6, MARCHF7, MARCHF8, MARCKS, MARCKSL1, MARCO, MARF1, MARK1, MARK2, MARK3, MARK4, MARS1
- MARS2, MARVELD2, MASP1, MAST1, MAST2, MAST3, MAST4, MASTL, MAT1A, MAT2A, MAT2B, MATCAP1, MATCAP2, MATK, MATR3, MAU2, MAVS, MAX, MAZ, MB, MB21D2, MBD1, MBD2, MBD3, MBD3L1, MBD3L2, MBD3L3, MBD4, MBD5, MBD6, MBIP, MBLAC2, MBNL1, MBNL2, MBNL3, MBOAT1, MBOAT2, MBOAT7, MBP, MBTD1, MBTPS1, MBTPS2, MCAT, MCC, MCCC1, MCCC2, MCCD1, MCEE, MCF2, MCF2L
- MCF2L2, MCFD2, MCIDAS, MCL1, MCM10, MCM2, MCM3, MCM3AP, MCM4, MCM5, MCM6, MCM7, MCM8, MCM9, MCMBP, MCMDC2, MCOLN1, MCOLN2, MCOLN3, MCPH1, MCRIP1, MCRIP2, MCRS1, MCTP2, MCTS1, MCU, MCUB, MCUR1, MDC1, MDFI, MDFIC, MDH1, MDH1B, MDH2, MDK, MDM1, MDM2, MDM4, MDN1, MDP1, ME1, ME2, MEA1, MEAF6, MEAK7, MECOM, MECP2, MECR, MED1, MED10
- MED11, MED12, MED12L, MED13, MED13L, MED14, MED15, MED16, MED17, MED18, MED19, MED20, MED21, MED22, MED23, MED24, MED25, MED26, MED27, MED28, MED29, MED30, MED31, MED4, MED6, MED7, MED8, MED9, MEDAG, MEF2A, MEF2B, MEF2C, MEF2D, MEFV, MEGF6, MEGF8, MEI4, MEIG1, MEIOB, MEIOC, MEIS1, MEIS2, MEIS3, MELK, MEMO1, MEN1, MEOX1, MEOX2, MEPCE, MERTK
- MESD, MESP2, MEST, MET, METAP1, METAP1D, METAP2, METRN, METTL1, METTL13, METTL14, METTL15, METTL16, METTL17, METTL18, METTL21A, METTL21C, METTL22, METTL23, METTL25, METTL25B, METTL26, METTL27, METTL2A, METTL2B, METTL3, METTL5, METTL6, METTL8, METTL9, MEX3A, MEX3B, MEX3C, MEX3D, MFAP1, MFAP3, MFF, MFGE8, MFHAS1, MFI, MFN1, MFN2, MFSD1, MFSD10, MFSD11, MFSD12, MFSD13A, MFSD14A, MFSD14B, MFSD3
- MFSD6, MFSD8, MFSD9, MGA, MGAM, MGARP, MGAT3, MGAT4B, MGAT5, MGAT5B, MGLL, MGME1, MGMT, MGRN1, MGST1, MGST2, MGST3, MIA3, MIB1, MIB2, MICA, MICAL1, MICAL2, MICAL3, MICALL1, MICALL2, MICB, MICOS10, MICOS13, MICU1, MICU2, MICU3, MID1, MID1IP1, MID2, MIDEAS, MIDN, MIEF1, MIEF2, MIEN1, MIER1, MIER2, MIER3, MIF, MIF4GD, MIGA1, MIGA2, MIIP, MINAR1, MINDY1
- MINDY2, MINDY3, MINDY4, MINK1, MINPP1, MIOS, MIPEP, MIPOL1, MIR1915HG, MIS12, MIS18A, MIS18BP1, MISP, MISP3, MITD1, MITF, MIX23, MIXL1, MKI67, MKKS, MKLN1, MKNK1, MKNK2, MKRN1, MKRN2, MKRN3, MKRN9P, MKS1, MKX, MLC1, MLEC, MLF1, MLF2, MLH1, MLH3, MLIP, MLKL, MLLT1, MLLT10, MLLT11, MLLT3, MLLT6, MLPH, MLST8, MLX, MLXIP, MLXIPL, MLYCD, MMAA, MMAB
- MMACHC, MMADHC, MMD, MMD2, MME, MMP1, MMP10, MMP12, MMP14, MMP15, MMP16, MMP19, MMP23B, MMP24, MMP28, MMP3, MMP7, MMP8, MMP9, MMRN1, MMRN2, MMS19, MMS22L, MMTAG2, MMUT, MN1, MNAT1, MND1, MNDA, MNS1, MNT, MNX1, MOAP1, MOB1A, MOB1B, MOB2, MOB3A, MOB3B, MOB3C, MOB4, MOBP, MOCOS, MOCS1, MOCS2, MOCS3, MOGAT3, MOK, MON1A, MON1B, MON2
- MORC1, MORC2, MORC3, MORC4, MORF4L1, MORF4L2, MORN1, MORN2, MORN3, MORN4, MORN5, MOS, MOSPD1, MOSPD2, MOSPD3, MOV10, MOV10L1, MOXD1, MPC1, MPC2, MPDU1, MPDZ, MPG, MPHOSPH10, MPHOSPH6, MPHOSPH8, MPHOSPH9, MPI, MPIG6B, MPL, MPLKIP, MPND, MPO, MPP1, MPP2, MPP3, MPP4, MPP7, MPPE1, MPPED2, MPRIP, MPST, MPV17, MPV17L, MPV17L2, MPZL1, MPZL2, MR1, MRAS, MRE11
- MREG, MRFAP1, MRFAP1L1, MRGBP, MRGPRG-AS1, MRI1, MRM1, MRM2, MRM3, MRNIP, MROH1, MROH2B, MROH6, MROH8, MRPL1, MRPL10, MRPL11, MRPL12, MRPL13, MRPL14, MRPL15, MRPL16, MRPL17, MRPL18, MRPL19, MRPL2, MRPL20, MRPL21, MRPL22, MRPL23, MRPL24, MRPL27, MRPL28, MRPL3, MRPL30, MRPL32, MRPL33, MRPL34, MRPL35, MRPL36, MRPL37, MRPL38, MRPL39, MRPL4, MRPL40, MRPL41, MRPL42, MRPL43, MRPL44, MRPL45